Level of organisation: Organ
Organ: hepatobiliary system
Component: object hepatocellular carcinoma (D006528), action increased
Component: object Bile Duct Neoplasms (D001650), action increased
Upstream events: Activation, Long term AHR receptor driven direct and indirect gene expression changes; Alterations, Cellular proliferation / hyperplasia
Taxa (evidence): rodentia

Name: Formation, Hepatocellular and Bile duct tumors
Key event 856, AOP-Wiki

Part of:
- Sustained AhR Activation leading to Rodent Liver Tumours (AOP 41, as adverse outcome)

How it works:
If AHR activation is sustained for a period of more than 30 weeks or 30% of a rat's lifespan, hepatocellular adenomas/carcinomas and cholangiocarcinomas develop.. These two tumors are also part of the organ-level response and are the adverse outcome. Adenomas may arise from altered hepatic foci that are derived from hepato- cytes or hepatoblasts whereas hepatocellular carcinomas and cholangiocarcinomas likely arise from initiated stem cells. How- ever, the actual cellular origin of the various liver tumor types is not known with certainty and involvement of both liver stem cells and hepatocyte-like cells have been observed in hepatocellular adenomas (Libbrecht et al., 2001; Libbrecht, 2006).

How it is measured or detected:
Histopathological examination is a necessary part of lifetime cancer bioassays. This type of examination is used to detect tumors.

Taxonomic applicability:
Overall, empirical evidence supporting the applicability of this AOP to humans is absent. Only a single KE has been observed in humans with respect to the binding and activation of the AHR by DLCs with accompanying hepatic CYP1A induction (Abraham et al., 2002; Budinsky et al., 2010; Coenraads et al., 1999; Lambert et al., 2006; Tang et al., 2008). For perspective purposes regarding an unequivocal dioxin effect occurring in highly exposed human subjects, high levels of AHR activation in humans alter the growth and differentiation of keratinocytes and produce chloracne (Forrester et al., 2014; Geusau et al., 2001; Ju et al., 2011; Moses and Prioleau, 1985; Saurat and Sorg, 2010; Saurat et al., 2012; Sorg, 2014; Sutter et al., 2009, 2010, 2011). In contrast, the epidemiological evidence for TCDD- associated liver cancer in humans is negative or equivocal (Akintobi et al., 2007; Bertazzi et al., 1989; Du et al., 2006; Geusau et al., 2005; Hankinson, 2009; Loertscher et al., 2001). Trichlorophenol workers exposed to TCDD show no increase in liver or biliary cancer (Collins et al., 2009; McBride et al., 2009). The occurrence of chloracne indicates high levels of exposure to DLCs and significant AHR activation; even in such cases, no evidence of liver injury or cancer has been reported (Ghezzi et al., 1982; Mocarelli et al., 1986, 1991; Pocchiari et al., 1979; Reggiani, 1980). In other trichlorophenol workers, transient changes in liver enzyme levels were reported in alcohol consumers only (Calvert et al., 1992).
The unique Yusho and Yucheng rice oil poisonings are confounded by exposures to a mixture of complex PCBs, polychlorinated dibenzofurans, and mixtures of quarterphenyl, and terphenyl compounds. Clearly, these compounds possess dioxin- like properties and the mixture was sufficiently potent to induce a chloracne-like condition in some individuals (Lambert et al., 2006). An increase in mortality from cirrhosis and chronic liver disease has been observed among the victims of the Yusho poisoning incident, whereas liver cancer was not elevated (Onozuka et al., 2009). The rate of mortality from chronic liver disease was increased in men only among the victims of the similar Yucheng poisoning incident without excess liver cancer in either sex (Tsai et al., 2007).
In contrast to humans, rodents are highly susceptible to the hepatotoxic, proliferative, and carcinogenic effects of TCDD (Hailey et al., 2005; Goodman and Sauer, 1992; Kociba et al., 1978). To summarize, the sustained AHR activation rodent liver tumor promotion AOP appears to be a pathway that very likely requires exceedance of a threshold for sustained AHR activation for liver cancers to occur in rodents (e.g. Fig. 4). In humans, increases in liver cancer have not been observed even in highly exposed populations, and no population level data in humans are available showing an increased liver cancer response, even in individuals with chloracne and obvious high exposure to DLCs. However, as is often the case for evaluations of chemicals which lead to tumor formation in laboratory animals, for regulatory purposes, assumptions are made that potential risks to human health can be estimated from animal studies. In many cases where there is sparse data, a default linear no-threshold extrapolation method is used. However, in applying this AOP for such an assessment, the extensive body of scientific evidence clearly indicates that liver tumor promotion by DLCs only occurs after a threshold level of sustained AHR activation is exceeded. These thresholds also become apparent in Figs. 3B and 4. Therefore, a quantitative application to derive an exposure guidance value for humans to address the potential for tumor promotion by DLCs should be based on a threshold mode of action (e.g., Simon et al., 2009).
To the extent humans have been inadvertently, accidentally, or intentionally exposed to TCDD, no evidence of increased liver cancer or even liver injury have been observed, consistent with rats being more sensitive than humans. Given that tumorigenic responses in rodents only occur when AHR activation is sustained for a period approximating 30% of the life- span, and the steep slopes corresponding to responses elicited when this apparent threshold of AHR activation is exceeded, risk assessments for humans using this AOP should employ a threshold model.
As noted above, binding to the AHR is insufficient to infer activity leading to the adverse outcome of liver tumors. Moreover, there is considerable scientific debate as to whether the rat liver tumori- genic responses induced by TCDD are relevant endpoints for human health. WHO indicates that cancer may not be the most sensitive response in either humans or animals and EPA's latest assessment is based on non-cancer effects in humans (sperm deficits among young males exposed between the ages of 1e9 and increased TSH levels in 72-hour neonates born of Seveso mothers with elevated serum TCDD concentrations). Nonetheless, the utility of the AOP is the identification and ordering of effects, demonstration of dose-response concordance and illustrating that rodent liver tumor promotion by sustained AHR is a threshold phenomenon.

References:
Abraham, K., Geusau, A., Tosun, Y., Helge, H., Bauer, S., Brockmoller, J., 2002. Severe 2,3,7,8-tetrachlorodibenzo-p-dioxin (TCDD) intoxication: insights into the measurement of hepatic cytochrome P450 1A2 induction. Clin. Pharmacol. Ther. 72, 163-174.
Akintobi, A.M., Villano, C.M., White, L.A., 2007. 2,3,7,8-Tetrachlorodibenzo-p-dioxin (TCDD) exposure of normal human dermal fibroblasts results in AhR-dependent and -independent changes in gene expression. Toxicol. Appl. Pharmacol. 220, 9-17.
Bertazzi, P.A., Zocchetti, C., Pesatori, A.C., Guercilena, S., Sanarico, M., Radice, L., 1989. Ten-year mortality study of the population involved in the Seveso inci- dent in 1976. Am. J. Epidemiol. 129, 1187-1200.
Budinsky, R.A., LeCluyse, E.L., Ferguson, S.S., Rowlands, J.C., Simon, T., 2010. Human and rat primary hepatocyte CYP1A1 and 1A2 induction with 2,3,7,8- tetrachlorodibenzo-p-dioxin, 2,3,7,8-tetrachlorodibenzofuran, and 2,3,4,7,8- pentachlorodibenzofuran. Toxicol. Sci. 118, 224-235.
Calvert, G.M., Hornung, R.W., Sweeney, M.H., Fingerhut, M.A., Halperin, W.E., 1992. Hepatic and gastrointestinal effects in an occupational cohort exposed to 2,3,7,8-tetrachlorodibenzo-para-dioxin. JAMA 267, 2209-2214.
Coenraads, P.J., Olie, K., Tang, N.J., 1999. Blood lipid concentrations of dioxins and dibenzofurans causing chloracne. Br. J. Dermatol. 141, 694-697.
Collins, J.J., Bodner, K., Aylward, L.L., Wilken, M., Bodnar, C.M., 2009a. Mortality rates among trichlorophenol workers with exposure to 2,3,7,8-tetrachlorodibenzo-p- dioxin. Am. J. Epidemiol. 170, 501-506.
Collins, J.J., Bodner, K., Aylward, L.L., Wilken, M., Swaen, G., Budinsky, R., Rowlands, C., Bodnar, C.M., 2009b. Mortality rates among workers exposed to dioxins in the manufacture of pentachlorophenol. J. Occup. Environ. Med. 51, 1212-1219. .
Du, L., Neis, M.M., Ladd, P.A., Keeney, D.S., 2006. Differentiation-specific factors modulate epidermal CYP1-4 gene expression in human skin in response to retinoic acid and classic aryl hydrocarbon receptor ligands. J. Pharmacol. Exp. Ther. 319, 1162-1171.
Forrester, A.R., Elias, M.S., Woodward, E.L., Graham, M., Williams, F.M., Reynolds, N.J., 2014. Induction of a chloracne phenotype in an epidermal equivalent model by 2,3,7,8-tetrachlorodibenzo-p-dioxin (TCDD) is dependent on aryl hydrocarbon receptor activation and is not reproduced by aryl hydro- carbon receptor knock down. J. Dermatol. Sci. 73, 10-22.
Geusau, A., Abraham, K., Geissler, K., Sator, M.O., Stingl, G., Tschachler, E., 2001. Severe 2,3,7,8-tetrachlorodibenzo-p-dioxin (TCDD) intoxication: clinical and laboratory effects. Environ. Heal. Perspect. 109, 865-869.
Geusau, A., Khorchide, M., Mildner, M., Pammer, J., Eckhart, L., Tschachler, E., 2005. 2,3,7,8-tetrachlorodibenzo-p-dioxin impairs differentiation of normal human epidermal keratinocytes in a skin equivalent model. J. Invest. Dermatol. 124, 275-277.
Ghezzi, I., Cannatelli, P., Assennato, G., Merlo, F., Mocarelli, P., Brambilla, P., Sicurello, F., 1982. Potential 2,3,7,8-tetrachlorodibenzo-p-dioxin exposure of Seveso decontamination workers: a controlled prospective study. Scand. J. Work. Environ. Heal. 8 (Suppl. 1), 176-179.
Goodman, D.G., Sauer, R.M., 1992. Hepatotoxicity and carcinogenicity in female Sprague-Dawley rats treated with 2,3,7,8-tetrachlorodibenzo-p-dioxin (TCDD): a pathology working group reevaluation. Regul. Toxicol. Pharmacol. 15, 245-252.
Hailey, J.R., Walker, N.J., Sells, D.M., Brix, A.E., Jokinen, M.P., Nyska, A., 2005. Clas- sification of proliferative hepatocellular lesions in harlan sprague-dawley rats chronically exposed to dioxin-like compounds. Toxicol. Pathol. 33, 165-174.
Hankinson, O., 2009. Repression of aryl hydrocarbon receptor transcriptional ac- tivity by epidermal growth factor. Mol. Interv. 9, 116-118.
Ju, Q., Fimmel, S., Hinz, N., Stahlmann, R., Xia, L., Zouboulis, C.C., 2011. 2,3,7,8- Tetrachlorodibenzo-p-dioxin alters sebaceous gland cell differentiation in vitro. Exp. Dermatol. 20, 320-325.
Kociba, R.J., Keyes, D.G., Beyer, J.E., Carreon, R.M., Wade, C.E., Dittenber, D.A., Kalnins, R.P., Frauson, L.E., Park, C.N., Barnard, S.D., Hummel, R.A., Humiston, C.G., 1978. Results of a two-year chronic toxicity and oncogenicity study of 2,3,7,8-tetrachlorodibenzo-p-dioxin in rats. Toxicol. Appl. Pharmacol. 46, 279-303.
Lambert, G.H., Needham, L.L., Turner, W., Lai, T.J., Patterson, D.G.J., Guo, Y.L., 2006. Induced CYP1A2 activity as a phenotypic biomarker in humans highly exposed to certain PCBs/PCDFs. Environ. Sci. Technol. 40, 6176-6180.
Libbrecht, L., 2006. Hepatic progenitor cells in human liver tumor development. World. J. Gastroenterol. 12, 6261-6265.
Libbrecht, L., De Vos, R., Cassiman, D., Desmet, V., Aerts, R., Roskams, T., 2001. He- patic progenitor cells in hepatocellular adenomas. Am. J. Surg. Pathol. 25, 1388-1396.
Loertscher, J.A., Sattler, C.A., Allen-Hoffmann, B.L., 2001. 2,3,7,8-Tetrachlorodibenzo- p-dioxin alters the differentiation pattern of human keratinocytes in organo- typic culture. Toxicol. Appl. Pharmacol. 175, 121-129.
McBride, D.I., Collins, J.J., Humphry, N.F., Herbison, P., Bodner, K.M., Aylward, L.L., Burns, C.J., Wilken, M., 2009. Mortality in workers exposed to 2,3,7,8- tetrachlorodibenzo-p-dioxin at a trichlorophenol plant in New Zealand. J. Occup. Environ. Med. 51, 1049-1056.
Mocarelli, P., Marocchi, A., Brambilla, P., Gerthoux, P., Young, D.S., Mantel, N., 1986. Clinical laboratory manifestations of exposure to dioxin in children. A six-year study of the effects of an environmental disaster near Seveso, Italy. JAMA 256, 2687-2695.
Mocarelli, P., Needham, L.L., Marocchi, A., Patterson, D.G.J., Brambilla, P., Gerthoux, P.M., Meazza, L., Carreri, V., 1991. Serum concentrations of 2,3,7,8- tetrachlorodibenzo-p-dioxin and test results from selected residents of Sev- eso, Italy. J. Toxicol. Environ. Heal. 32, 357-366.
Moses, M., Prioleau, P.G., 1985. Cutaneous histologic findings in chemical workers with and without chloracne with past exposure to 2,3,7,8-tetrachlorodibenzo- p-dioxin. J. Am. Acad. Dermatol. 12, 497-506.
Onozuka, D., Yoshimura, T., Kaneko, S., Furue, M., 2009. Mortality after exposure to polychlorinated biphenyls and polychlorinated dibenzofurans: a 40-year follow-up study of Yusho patients. Am. J. Epidemiol. 169, 86-95.
Pocchiari, F., Silano, V., Zampieri, A., 1979. Human health effects from accidental release of tetrachlorodibenzo-p-dioxin (TCDD) at Seveso, Italy. Ann. N. Y. Acad. Sci. 320, 311-320.
Reggiani, G., 1980. Acute human exposure to TCDD in Seveso, Italy. J. Toxicol. Environ. Heal. 6, 27-43.
Saurat, J.H., Sorg, O., 2010. Chloracne, a misnomer and its implications. Dermatology 221, 23-26.
Saurat, J.H., Kaya, G., Saxer-Sekulic, N., Pardo, B., Becker, M., Fontao, L., Mottu, F., Carraux, P., Pham, X.C., Barde, C., Fontao, F., Zennegg, M., Schmid, P., Schaad, O., Descombes, P., Sorg, O., 2012. The cutaneous lesions of dioxin exposure: lessons from the poisoning of Victor Yushchenko. Toxicol. Sci. 125, 310-317.
Simon, T., Aylward, L.L., Kirman, C.R., Rowlands, J.C., Budinsky, R.A., 2009. Estimates of cancer potency of 2,3,7,8-tetrachlorodibenzo(p)dioxin using linear and nonlinear dose-response modeling and toxicokinetics. Toxicol. Sci. 112, 490-506.
Sorg, O., 2014. AhR signalling and dioxin toxicity. Toxicol. Lett. 230, 225-233.
Sutter, C.H., Bodreddigari, S., Campion, C., Wible, R.S., Sutter, T.R., 2011. 2,3,7,8- Tetrachlorodibenzo-p-dioxin increases the expression of genes in the human epidermal differentiation complex and accelerates epidermal barrier formation. Toxicol. Sci. 124, 128-137.
Sutter, C.H., Bodreddigari, S., Sutter, T.R., Carlson, E.A., Silkworth, J.B., 2010. Analysis of the CYP1A1 mRNA dose response in human keratinocytes indicates that relative potencies of dioxins, furans, and PCBs are species and congener specific. Toxicol. Sci. 118, 704-715.
Sutter, C.H., Yin, H., Li, Y., Mammen, J.S., Bodreddigari, S., Stevens, G., Cole, J.A., Sutter, T.R., 2009. EGF receptor signaling blocks aryl hydrocarbon receptor- mediated transcription and cell differentiation in human epidermal keratino- cytes. Proc. Natl. Acad. Sci. U. S. A. 106, 4266-4271.
Tang, N.J., Liu, J., Coenraads, P.J., Dong, L., Zhao, L.J., Ma, S.W., Chen, X., Zhang, C.M., Ma, X.M., Wei, W.G., Zhang, P., Bai, Z.P., 2008. Expression of AhR, CYP1A1, GSTA1, c-fos and TGF-alpha in skin lesions from dioxin-exposed humans with chlor- acne. Toxicol. Lett. 177, 182-187.
Tsai, P.-C., Ko, Y.-C., Huang, W., Liu, H.-S., Guo, Y.L., 2007. Increased liver and lupus mortalities in 24-year follow-up of the Taiwanese people highly exposed to polychlorinated biphenyls and dibenzofurans. Sci. Total. Environ. 374, 216-222.